Category: DRUGGABLE GENOME (part 2 of 2)
Organism: Homo sapiens
Source: DGIdb, category

Members (4410):
- KCNC1, KCNC2, KCNC3, KCNC4, KCND1, KCND2, KCND3, KCNE1, KCNF1, KCNG1, KCNG2, KCNG3, KCNG4, KCNH1, KCNH2, KCNH3, KCNH4, KCNH5, KCNH6, KCNH7, KCNH8, KCNJ1, KCNJ10, KCNJ11, KCNJ12, KCNJ13, KCNJ14, KCNJ15, KCNJ16, KCNJ2, KCNJ3, KCNJ4, KCNJ5, KCNJ6, KCNJ8, KCNJ9, KCNK1, KCNK10, KCNK12, KCNK13, KCNK15, KCNK16, KCNK17, KCNK18, KCNK2, KCNK3, KCNK4, KCNK5, KCNK6, KCNK7
- KCNK9, KCNMA1, KCNN1, KCNN2, KCNN3, KCNN4, KCNQ1, KCNQ2, KCNQ3, KCNQ4, KCNQ5, KCNS1, KCNS2, KCNS3, KCNT1, KCNT2, KCNU1, KCNV1, KCNV2, KDM1A, KDM1B, KDM2A, KDM4A, KDM4C, KDM4E, KDM5C, KDR, KDSR, KEAP1, KEL, KERA, KHDRBS1, KHK, KIF11, KIR2DL1, KIR2DL3, KIR2DL4, KIR2DS4, KIR3DL1, KIR3DL2, KIR3DL3, KIRREL2, KISS1, KISS1R, KIT, KITLG, KL, KLF5, KLHL1, KLHL10
- KLHL12, KLHL13, KLHL15, KLHL17, KLHL18, KLHL2, KLHL20, KLHL21, KLHL22, KLHL23, KLHL24, KLHL25, KLHL26, KLHL28, KLHL29, KLHL3, KLHL30, KLHL32, KLHL33, KLHL35, KLHL36, KLHL38, KLHL4, KLHL40, KLHL5, KLHL6, KLHL7, KLHL8, KLHL9, KLK1, KLK10, KLK11, KLK12, KLK13, KLK14, KLK15, KLK2, KLK3, KLK4, KLK5, KLK6, KLK7, KLK8, KLK9, KLKB1, KLRB1, KLRC1, KLRC2, KLRD1, KLRK1
- KMO, KMT2A, KNG1, KRT18, KRT19, KRT8, KRTDAP, KSR1, KSR2, KYNU, L1CAM, L3MBTL1, LACRT, LACTB, LAD1, LAG3, LAIR1, LAIR2, LALBA, LAMA1, LAMA2, LAMA3, LAMA4, LAMA5, LAMB1, LAMB2, LAMB3, LAMB4, LAMC1, LAMC2, LAMC3, LAMP1, LAMP2, LAMP3, LAP3, LARS1, LATS1, LATS2, LBP, LCAT, LCK, LCN1, LCN2, LCN8, LCN9, LCT, LCTL, LDHA, LDHB, LDLR
- LEAP2, LECT2, LEFTY1, LEFTY2, LEP, LEPR, LGALS1, LGALS3, LGALS3BP, LGALS7B, LGALS8, LGALS9, LGI1, LGMN, LGR4, LGR5, LGR6, LHB, LHCGR, LIF, LIFR, LIG1, LILRA1, LILRA2, LILRA3, LILRA4, LILRA5, LILRA6, LILRB1, LILRB2, LILRB4, LILRB5, LIMK1, LIMK2, LINGO1, LINGO2, LIPA, LIPC, LIPE, LIPF, LIPG, LIPH, LIPI, LIPJ, LIPK, LIPM, LIPN, LMAN1, LMCD1, LMNA
- LMTK2, LMTK3, LNPEP, LOX, LOXL1, LOXL2, LOXL3, LPA, LPAR1, LPAR2, LPAR3, LPAR4, LPAR5, LPAR6, LPL, LPO, LRG1, LRIG3, LRIT2, LRP1, LRP8, LRPAP1, LRRC17, LRRC26, LRRC4, LRRC4B, LRRC4C, LRRC51, LRRC55, LRRK1, LRRK2, LRRN1, LRRN3, LRRTM3, LSS, LTA, LTA4H, LTB, LTB4R, LTB4R2, LTBP1, LTBP2, LTBP3, LTBP4, LTBR, LTF, LTK, LUM, LY6D, LY6K
- LY75, LY86, LY9, LY96, LYG1, LYG2, LYN, LYPD5, LYPD6, LYZ, LYZL1, LYZL2, LYZL4, LYZL6, M6PR, MADCAM1, MAG, MAGEA3, MAK, MAMDC2, MAN1B1, MAN2B1, MANBA, MANF, MAOA, MAOB, MAP2K1, MAP2K2, MAP2K3, MAP2K4, MAP2K5, MAP2K6, MAP2K7, MAP3K1, MAP3K10, MAP3K11, MAP3K12, MAP3K13, MAP3K14, MAP3K15, MAP3K19, MAP3K2, MAP3K3, MAP3K4, MAP3K5, MAP3K6, MAP3K7, MAP3K8, MAP3K9, MAP4K1
- MAP4K2, MAP4K3, MAP4K4, MAP4K5, MAPK1, MAPK10, MAPK11, MAPK12, MAPK13, MAPK14, MAPK15, MAPK3, MAPK4, MAPK6, MAPK7, MAPK8, MAPK9, MAPKAPK2, MAPKAPK3, MAPKAPK5, MAPT, MARK1, MARK2, MARK3, MARK4, MARS1, MAS1, MAS1L, MASP1, MASP2, MAST1, MAST2, MAST3, MAST4, MASTL, MAT1A, MATK, MATN1, MATN2, MATN3, MATN4, MBL2, MBNL1, MBTPS1, MC1R, MC2R, MC3R, MC4R, MC5R, MCAM
- MCHR1, MCHR2, MCL1, MCOLN1, MCOLN2, MCOLN3, MDK, MDM2, ME1, MELK, MELTF, MEP1A, MEP1B, MEPE, MERTK, MET, METAP1, METAP2, METRN, MFAP1, MFAP2, MFAP4, MFAP5, MFGE8, MFNG, MGAM, MGAT4A, MGLL, MGMT, MGP, MGST1, MGST2, MGST3, MIA, MIF, MINK1, MINPP1, MIP, MITF, MKNK1, MKNK2, MLKL, MLN, MLNR, MLX, MLYCD, MME, MMEL1, MMP1, MMP10
- MMP11, MMP13, MMP14, MMP15, MMP16, MMP17, MMP19, MMP2, MMP20, MMP21, MMP24, MMP25, MMP26, MMP27, MMP28, MMP3, MMP7, MMP8, MMP9, MMRN1, MMRN2, MOK, MOS, MPI, MPL, MPO, MPZ, MPZL3, MR1, MRC1, MRC2, MRGPRD, MRGPRE, MRGPRF, MRGPRG, MRGPRX1, MRGPRX2, MRGPRX3, MRGPRX4, MS4A1, MSLN, MSMB, MSMP, MSR1, MST1, MST1R, MSTN, MT-CO2, MT-ND4, MTAP
- MTCL2, MTNR1A, MTNR1B, MTOR, MTRNR2L1, MTRNR2L10, MTRNR2L3, MTRNR2L4, MTRNR2L5, MTRNR2L7, MTRNR2L8, MTTP, MUC1, MUC13, MUC15, MUC16, MUC17, MUC2, MUC3A, MUC4, MUC5AC, MUC5B, MUC6, MUC7, MUCL1, MUSK, MVD, MYH6, MYH7, MYLK, MYLK2, MYLK3, MYLK4, MYO3A, MYO3B, MYOC, MYT1, NAAA, NAALAD2, NAE1, NAGA, NAGLU, NAMPT, NAPSA, NAT1, NAT2, NAXE, NBL1, NCAM1, NCAN
- NCEH1, NCOA3, NCOR2, NCR1, NCR2, NCR3, NCSTN, NDFIP1, NDNF, NDP, NDUFA4, NECTIN1, NECTIN2, NECTIN3, NECTIN4, NEGR1, NEK1, NEK10, NEK11, NEK2, NEK3, NEK4, NEK5, NEK6, NEK7, NEK8, NEK9, NELL1, NELL2, NENF, NETO2, NEU1, NFKB1, NFKBIA, NGF, NGFR, NID1, NID2, NIM1K, NISCH, NKTR, NLGN1, NLGN2, NLGN3, NLGN4X, NLGN4Y, NLK, NLRP3, NMB, NMBR
- NMS, NMT1, NMU, NMUR1, NMUR2, NNMT, NOD1, NOD2, NODAL, NOG, NOS1, NOS2, NOS3, NOTCH1, NOTCH2, NOTCH2NLA, NOTCH3, NOTCH4, NOTUM, NOX1, NOX4, NOX5, NPB, NPBWR1, NPBWR2, NPC1, NPC1L1, NPFF, NPFFR1, NPFFR2, NPM1, NPNT, NPPA, NPPB, NPPC, NPR1, NPR2, NPS, NPSR1, NPTN, NPTX2, NPVF, NPW, NPY, NPY1R, NPY2R, NPY4R, NPY5R, NQO1, NQO2
- NR0B1, NR0B2, NR1D1, NR1D2, NR1H2, NR1H3, NR1H4, NR1I2, NR1I3, NR2C1, NR2C2, NR2E1, NR2E3, NR2F1, NR2F2, NR2F6, NR3C1, NR3C2, NR4A1, NR4A2, NR4A3, NR5A1, NR5A2, NR6A1, NRBP1, NRG1, NRG2, NRG3, NRG4, NRK, NRP1, NRTN, NRXN1, NRXN2, NRXN3, NSDHL, NT5E, NTF3, NTM, NTN1, NTN3, NTN4, NTNG1, NTRK1, NTRK2, NTRK3, NTS, NTSR1, NTSR2, NUAK1
- NUAK2, NUCB1, NUCB2, NUP210, NUP62, NXPE1, NXPH3, NYX, OAS1, OBP2A, OBP2B, OBSCN, OC90, OCLN, ODAM, ODC1, OGA, OGN, OLFM2, OLFM3, OLFM4, OLFML1, OLFML2A, OLFML2B, OLFML3, OLR1, OMD, OMG, OPCML, OPN1LW, OPN1MW, OPN1MW2, OPN1SW, OPN3, OPN4, OPN5, OPRD1, OPRK1, OPRL1, OPRM1, OPRPN, OPTC, OR10A5, OR10K2, OR10P1, OR11A1, OR13J1, OR14J1, OR1A1, OR1C1
- OR1D2, OR1J1, OR1J2, OR1L8, OR1M1, OR2B11, OR2H1, OR2H2, OR2T10, OR2T29, OR2T3, OR2T34, OR2T5, OR2V2, OR4A16, OR4C16, OR4D1, OR4D9, OR4F17, OR4F4, OR4F5, OR4K15, OR4K17, OR4K5, OR51C1, OR51E1, OR51E2, OR52B2, OR52M1, OR5AS1, OR7G1, OR7G2, OR8B12, OR8H3, ORM1, ORM2, OSM, OSTN, OTC, OTOA, OTOG, OTOL1, OTOP1, OTOR, OTOS, OVCH1, OVCH2, OVGP1, OXER1, OXGR1
- OXSR1, OXT, OXTR, P2RX1, P2RX2, P2RX3, P2RX4, P2RX5, P2RX6, P2RX7, P2RY1, P2RY10, P2RY12, P2RY13, P2RY14, P2RY2, P2RY4, P2RY6, P2RY8, P3H1, P4HA1, P4HB, P4HTM, PADI1, PADI3, PAEP, PAH, PAK1, PAK2, PAK3, PAK4, PAK5, PAK6, PAM, PAMR1, PAOX, PAPPA, PAPPA2, PARM1, PARP1, PARP2, PARP3, PARP4, PASK, PATE2, PATE4, PBK, PCDH15, PCDHA2, PCDHB10
- PCK1, PCOLCE, PCOLCE2, PCSK1, PCSK1N, PCSK2, PCSK5, PCSK6, PCSK7, PCSK9, PCYOX1, PCYOX1L, PDCD1, PDCD1LG2, PDCD4, PDE10A, PDE11A, PDE1A, PDE1B, PDE1C, PDE2A, PDE3A, PDE3B, PDE4A, PDE4B, PDE4C, PDE4D, PDE5A, PDE6A, PDE6B, PDE6C, PDE6D, PDE6G, PDE6H, PDE7A, PDE7B, PDE8A, PDE8B, PDE9A, PDF, PDGFA, PDGFB, PDGFC, PDGFD, PDGFRA, PDGFRB, PDGFRL, PDIA3, PDIA6, PDIK1L
- PDK1, PDPK1, PDYN, PDZD2, PEAK1, PEBP4, PENK, PEPD, PF4, PF4V1, PGA3, PGA4, PGA5, PGC, PGD, PGF, PGGT1B, PGLYRP1, PGLYRP2, PGLYRP3, PGLYRP4, PGR, PHF8, PHKG1, PHKG2, PHOSPHO1, PI15, PI16, PI3, PI4KB, PIGF, PIGK, PIGR, PIGT, PIK3C2A, PIK3C2B, PIK3C2G, PIK3C3, PIK3CA, PIK3CB, PIK3CD, PIK3CG, PIK3IP1, PIK3R1, PIK3R4, PIM1, PIM2, PIM3, PIN1, PINK1
- PIP, PIP4K2B, PIP4K2C, PIP5K1A, PIP5K1C, PKD2, PKD2L1, PKD2L2, PKHD1, PKLR, PKM, PKMYT1, PKN1, PKN2, PKN3, PLA2G10, PLA2G12A, PLA2G12B, PLA2G15, PLA2G1B, PLA2G2A, PLA2G2C, PLA2G2D, PLA2G2E, PLA2G2F, PLA2G3, PLA2G4A, PLA2G4B, PLA2G5, PLA2G6, PLA2G7, PLA2R1, PLAA, PLAC1, PLAT, PLAU, PLAUR, PLBD1, PLBD2, PLCG2, PLD1, PLD2, PLEK, PLG, PLGLB1, PLIN2, PLK1, PLK2, PLK3, PLK4
- PLOD1, PLP1, PLSCR1, PLSCR2, PLSCR4, PLTP, PLXNA1, PLXNB1, PLXNC1, PMCH, PMEL, PMP22, PNCK, PNLIP, PNLIPRP1, PNLIPRP2, PNLIPRP3, PNMT, PNOC, PNP, PODN, PODNL1, POGLUT1, POLA1, POLB, POLD1, POLE, POMC, PON1, PON2, PON3, POR, PORCN, POSTN, POTEI, PPARA, PPARD, PPARG, PPAT, PPBP, PPIA, PPIAL4A, PPIAL4C, PPIAL4D, PPIAL4G, PPIB, PPIC, PPID, PPIE, PPIF
- PPIG, PPIH, PPIL1, PPIL2, PPIL3, PPIL4, PPIL6, PPM1B, PPME1, PPOX, PPP1CA, PPP3CA, PPP5C, PPT1, PPWD1, PPY, PRADC1, PRAME, PRAP1, PRB2, PRB3, PRB4, PRCP, PRDX4, PRELP, PREP, PRF1, PRG2, PRG4, PRH2, PRIMA1, PRKAA1, PRKAA2, PRKAB1, PRKACA, PRKACB, PRKACG, PRKCA, PRKCB, PRKCD, PRKCE, PRKCG, PRKCH, PRKCI, PRKCQ, PRKCSH, PRKCZ, PRKD1, PRKD2, PRKD3
- PRKDC, PRKG1, PRKG2, PRKX, PRL, PRLH, PRLHR, PRLR, PRMT3, PRNP, PROC, PROCR, PROK1, PROK2, PROKR1, PROKR2, PROM1, PROS1, PROZ, PRPF4, PRR4, PRRT3, PRSS1, PRSS12, PRSS22, PRSS27, PRSS3, PRSS33, PRSS36, PRSS53, PRSS54, PRSS8, PRTN3, PSAP, PSCA, PSEN1, PSEN2, PSENEN, PSG1, PSG2, PSKH1, PSKH2, PSMA1, PSMA2, PSMA3, PSMA4, PSMA5, PSMA6, PSMA7, PSMA8
- PSMB1, PSMB10, PSMB11, PSMB2, PSMB3, PSMB4, PSMB5, PSMB6, PSMB7, PSMB8, PSMB9, PSMD14, PSMG3, PSPN, PTAFR, PTBP1, PTGDR, PTGDR2, PTGDS, PTGER1, PTGER2, PTGER3, PTGER4, PTGES, PTGFR, PTGFRN, PTGIR, PTGS1, PTGS2, PTH, PTH1R, PTH2, PTH2R, PTHLH, PTK2, PTK2B, PTK6, PTK7, PTN, PTP4A1, PTP4A2, PTPN1, PTPN11, PTPN12, PTPN13, PTPN2, PTPN22, PTPN7, PTPRA, PTPRB
- PTPRC, PTPRF, PTPRG, PTPRJ, PTPRN, PTPRS, PTPRZ1, PTX3, PVR, PXDN, PXDNL, PYGL, PYGM, PYY, PZP, QDPR, QPCT, QRFP, QRFPR, QSOX1, QSOX2, RAB35, RAB9A, RAD51, RAET1G, RAF1, RAMP1, RAMP2, RAMP3, RANBP2, RAPGEF4, RARA, RARB, RARG, RASGRP3, RB1, RBBP9, RBMX, RBP3, RBP4, RCE1, RECQL, REG1A, REG1B, REG3A, REG3G, REG4, RELA, RELN, RELT
- REN, RESP18, RET, RETN, RETNLB, REV3L, RGR, RGS12, RGS4, RHAG, RHCE, RHD, RHO, RIOK1, RIOK2, RIOK3, RIPK1, RIPK2, RIPK3, RIPK4, RLN1, RLN2, RLN3, RNASE1, RNASE10, RNASE13, RNASE2, RNASE3, RNASE4, RNASE6, RNASE7, RNASE8, RNASE9, RNASEH1, RNASET2, RNLS, RNPEP, ROCK1, ROCK2, ROR1, ROR2, RORA, RORB, RORC, ROS1, RPN1, RPN2, RPS27, RPS6KA1, RPS6KA2
- RPS6KA3, RPS6KA4, RPS6KA5, RPS6KA6, RPS6KB1, RPS6KB2, RPS6KL1, RPTN, RRH, RRM1, RRM2, RRM2B, RS1, RSPO1, RSPO2, RSPO3, RSPO4, RTN3, RTN4, RTN4R, RTN4RL1, RXFP1, RXFP2, RXFP3, RXFP4, RXRA, RXRB, RXRG, RYK, RYR1, RYR2, RYR3, S100A12, S100A13, S100A7, S100A8, S100A9, S100B, S1PR1, S1PR2, S1PR3, S1PR4, S1PR5, SAA1, SAA2, SAA4, SAE1, SAMD1, SARAF, SBK1
- SBK2, SBK3, SBSN, SCARB1, SCD, SCD5, SCG2, SCG3, SCG5, SCGB1A1, SCGB1C1, SCGB1D1, SCGB1D2, SCGB1D4, SCGB2A1, SCGB3A1, SCGB3A2, SCGN, SCN10A, SCN11A, SCN1A, SCN1B, SCN2A, SCN2B, SCN3A, SCN3B, SCN4A, SCN5A, SCN7A, SCN8A, SCN9A, SCNN1A, SCNN1B, SCNN1D, SCNN1G, SCP2, SCPEP1, SCRG1, SCT, SCTR, SCUBE1, SCUBE2, SCUBE3, SCYL2, SDC1, SDC2, SDC4, SDF2, SDR42E1, SDR42E2
- SECTM1, SELE, SELENOP, SELENOS, SELL, SELP, SELPLG, SEMA3A, SEMA3C, SEMA3D, SEMA3E, SEMA3F, SEMA3G, SEMA4B, SEMA4D, SEMA6B, SEMA7A, SEMG1, SEMG2, SENP6, SENP7, SENP8, SERPINA1, SERPINA10, SERPINA11, SERPINA12, SERPINA3, SERPINA4, SERPINA5, SERPINA6, SERPINA7, SERPINA9, SERPINB1, SERPINB10, SERPINB11, SERPINB12, SERPINB13, SERPINB2, SERPINB3, SERPINB4, SERPINB5, SERPINB6, SERPINB7, SERPINB8, SERPINB9, SERPINC1, SERPIND1, SERPINE1, SERPINE2, SERPINE3
- SERPINF1, SERPINF2, SERPING1, SERPINI1, SERPINI2, SEZ6L2, SF3B3, SFN, SFRP1, SFRP2, SFRP4, SFRP5, SFTA2, SFTPA1, SFTPA2, SFTPB, SFTPC, SFTPD, SGK1, SGK2, SGK3, SGSH, SHBG, SHH, SHISA2, SI, SIAE, SIDT2, SIGLEC1, SIGLEC10, SIGLEC11, SIGLEC12, SIGLEC5, SIGLEC6, SIGLEC7, SIGLEC8, SIGLEC9, SIGMAR1, SIK1, SIK2, SIK3, SIRPA, SIRPB1, SIRPG, SIRT1, SIRT2, SIRT3, SLAMF1, SLAMF6, SLAMF7
- SLAMF8, SLC10A1, SLC10A2, SLC11A2, SLC12A1, SLC12A2, SLC12A3, SLC12A4, SLC12A5, SLC12A6, SLC12A7, SLC12A9, SLC13A1, SLC13A2, SLC13A3, SLC15A1, SLC15A2, SLC16A1, SLC18A1, SLC18A2, SLC18A3, SLC19A1, SLC1A1, SLC1A2, SLC1A3, SLC1A6, SLC1A7, SLC22A1, SLC22A10, SLC22A11, SLC22A12, SLC22A13, SLC22A14, SLC22A15, SLC22A16, SLC22A17, SLC22A2, SLC22A24, SLC22A25, SLC22A3, SLC22A31, SLC22A4, SLC22A5, SLC22A6, SLC22A7, SLC22A8, SLC22A9, SLC24A1, SLC27A1, SLC27A4
- SLC28A1, SLC28A2, SLC28A3, SLC29A1, SLC29A2, SLC29A3, SLC2A1, SLC2A4, SLC2A5, SLC34A2, SLC39A5, SLC39A6, SLC3A2, SLC40A1, SLC41A2, SLC44A1, SLC44A4, SLC47A1, SLC47A2, SLC4A1, SLC4A3, SLC5A1, SLC5A10, SLC5A11, SLC5A2, SLC5A3, SLC5A4, SLC5A6, SLC5A7, SLC5A9, SLC67A1, SLC6A1, SLC6A11, SLC6A12, SLC6A13, SLC6A14, SLC6A15, SLC6A16, SLC6A17, SLC6A18, SLC6A19, SLC6A2, SLC6A20, SLC6A3, SLC6A4, SLC6A5, SLC6A6, SLC6A7, SLC6A8, SLC6A9
- SLC7A5, SLC7A7, SLC7A8, SLC9A1, SLC9A3, SLCO1A2, SLCO1B1, SLCO1B3, SLCO1C1, SLCO2A1, SLCO2B1, SLCO3A1, SLCO4A1, SLCO4C1, SLCO5A1, SLCO6A1, SLIT1, SLIT2, SLIT3, SLITRK4, SLK, SLPI, SLURP1, SMAD3, SMC3, SMG1, SMN1, SMO, SMOC1, SMOC2, SMPD1, SMPD2, SMPDL3A, SMPDL3B, SMR3A, SMR3B, SMS, SNAP23, SNAP25, SNAP29, SNCA, SNRK, SOAT1, SOAT2, SOD1, SOD2, SOD3, SORD, SOST, SOSTDC1
- SPACA3, SPACA5B, SPAG11A, SPAG11B, SPAM1, SPARC, SPARCL1, SPEG, SPHK1, SPINK1, SPINK2, SPINK4, SPINK5, SPINK6, SPINK9, SPINT1, SPINT2, SPINT3, SPINT4, SPN, SPOCK1, SPOCK2, SPOCK3, SPON2, SPP1, SPP2, SQLE, SRC, SRD5A1, SRD5A2, SRD5A3, SREBF2, SRGN, SRM, SRMS, SRPK1, SRPK2, SRPK3, SRPX2, SSR1, SSR2, SST, SSTR1, SSTR2, SSTR3, SSTR4, SSTR5, ST14, ST3GAL1, ST3GAL2
- ST3GAL3, ST3GAL4, ST6GAL1, STAT1, STAT3, STAT5A, STAT5B, STAT6, STATH, STC1, STEAP1, STIM2, STK10, STK11, STK16, STK17A, STK17B, STK24, STK25, STK3, STK32A, STK32B, STK32C, STK33, STK35, STK36, STK38, STK38L, STK39, STK4, STK40, STS, STX1A, STYK1, SUCNR1, SULF1, SULT1A1, SULT1A2, SULT1A3, SULT1B1, SULT1C2, SULT1E1, SULT2A1, SULT2B1, SULT4A1, SUMF1, SUV39H1, SV2A, SV2B, SV2C
- SVOP, SVOPL, SYCN, SYK, SYT15, TAAR1, TAAR2, TAAR5, TAAR6, TAAR8, TAAR9, TAB1, TAC1, TAC3, TAC4, TACR1, TACR2, TACR3, TAF1A, TAFA1, TAFA3, TAFA4, TAFA5, TAOK1, TAOK2, TAOK3, TAPBPL, TARS1, TAS1R1, TAS1R2, TAS1R3, TAS2R16, TBK1, TBXA2R, TBXAS1, TCN1, TCN2, TDO2, TDP1, TEC, TECTA, TECTB, TEK, TENM1, TERT, TESK1, TESK2, TEX101, TEX14, TF
- TFF1, TFF2, TFF3, TFPI, TFPI2, TFRC, TG, TGFA, TGFB1, TGFB2, TGFB3, TGFBI, TGFBR1, TGFBR2, TGFBR3, TGM1, TGM2, TGM3, TGM6, TH, THBD, THBS1, THBS2, THBS3, THBS4, THNSL2, THPO, THRA, THRB, THSD1, THSD4, THY1, TIE1, TIMP1, TIMP2, TIMP3, TIMP4, TINAG, TINAGL1, TK1, TK2, TKT, TLK1, TLK2, TLL1, TLL2, TLN1, TLR1, TLR10, TLR2
- TLR3, TLR4, TLR5, TLR6, TLR7, TLR8, TLR9, TM2D1, TM4SF1, TMED1, TMED10, TMED9, TMEFF2, TMEM123, TMEM25, TMEM9B, TMIGD2, TMPRSS11D, TMPRSS11E, TMPRSS2, TMSB4X, TNC, TNF, TNFAIP2, TNFAIP6, TNFRSF10A, TNFRSF10B, TNFRSF10C, TNFRSF10D, TNFRSF11A, TNFRSF11B, TNFRSF12A, TNFRSF13B, TNFRSF13C, TNFRSF14, TNFRSF17, TNFRSF18, TNFRSF19, TNFRSF1A, TNFRSF1B, TNFRSF21, TNFRSF25, TNFRSF4, TNFRSF6B, TNFRSF8, TNFRSF9, TNFSF10, TNFSF11, TNFSF12, TNFSF13
- TNFSF13B, TNFSF14, TNFSF15, TNFSF4, TNFSF8, TNIK, TNK1, TNK2, TNKS, TNKS2, TNN, TNNC1, TNNI3, TNNI3K, TNNT2, TNR, TNXB, TOMT, TOP1, TOP1MT, TOP2A, TOP2B, TOR2A, TP53, TPBG, TPCN1, TPCN2, TPH1, TPH2, TPMT, TPO, TPP1, TPSAB1, TPSD1, TPT1, TRAC, TRAP1, TRAV29DV5, TRAV8-4, TRBV7-1, TREM1, TRGV3, TRH, TRHR, TRIB3, TRIO, TRPA1, TRPC1, TRPC3, TRPC4
- TRPC5, TRPC6, TRPC7, TRPM1, TRPM2, TRPM3, TRPM4, TRPM5, TRPM6, TRPM7, TRPM8, TRPV1, TRPV2, TRPV3, TRPV4, TRPV5, TRPV6, TSG101, TSHB, TSHR, TSLP, TSPAN7, TSPEAR, TSPO, TSSK1B, TSSK2, TSSK3, TSSK4, TSSK6, TTBK1, TTBK2, TTK, TTL, TTN, TTR, TUB, TUBA1A, TUBA1B, TUBA1C, TUBA3C, TUBA3D, TUBA3E, TUBA4A, TUBA8, TUBAL3, TUBB, TUBB1, TUBB2A, TUBB2B, TUBB3
- TUBB4A, TUBB4B, TUBB6, TUBB8, TUBD1, TUBE1, TUBG1, TUBG2, TUFT1, TULP1, TULP2, TULP3, TWSG1, TXK, TXN, TXNDC12, TXNRD1, TXNRD2, TXNRD3, TYK2, TYMP, TYMS, TYR, TYRO3, TYRP1, UBA2, UBA6, UBE2N, UCHL1, UCHL3, UCMA, UCN, UCN2, UCN3, UGCG, UGGT1, UGT1A1, UGT1A10, UGT1A3, UGT1A4, UGT1A5, UGT1A6, UGT1A7, UGT1A8, UGT1A9, UGT2A1, UGT2B10, UGT2B11, UGT2B15, UGT2B17
- UGT2B28, UGT2B4, UGT2B7, UGT8, UHMK1, ULBP1, ULBP2, ULK1, ULK2, ULK3, ULK4, UMOD, UMPS, UPK3A, UPP1, USH2A, USP2, USP47, USP7, UTP11, UTS2, UTS2B, UTS2R, VAMP1, VAMP2, VAMP7, VAMP8, VASH1, VASN, VCAM1, VCAN, VCL, VCP, VDR, VEGFA, VEGFB, VEGFC, VEGFD, VGF, VIM, VIP, VIPR1, VIPR2, VIT, VKORC1, VKORC1L1, VMO1, VN1R1, VN1R2, VPREB1
- VRK1, VRK2, VSIG2, VSIG4, VSTM1, VWA1, VWA2, VWC2, VWF, WDR1, WDR5, WEE1, WEE2, WFDC2, WFIKKN1, WFIKKN2, WIF1, WNK1, WNK2, WNK3, WNK4, WNT1, WNT10A, WNT10B, WNT11, WNT16, WNT2, WNT2B, WNT3, WNT3A, WNT4, WNT5A, WNT5B, WNT6, WNT7A, WNT7B, WNT8A, WNT8B, WNT9A, WNT9B, WT1, XBP1, XCL1, XCL2, XCR1, XDH, XIAP, XPNPEP2, XYLT1, YARS1
- YBX1, YES1, YWHAG, ZACN, ZAP70, ZG16, ZP1, ZP2, ZP3, ZP4